Siderophore biosynthesis in Oryza sativa subsp. japonica (Rice)

Class: Siderophore biosynthesis

Member: Deoxymugineic acid synthase 1, gene DMAS1 (LOC_Os03g13390), UniProt Q10PE7, EC 1.1.1.285
  2'-deoxymugineate + NAD(+) = 3''-deamino-3''-oxonicotianamine + NADH + H(+) [RHEA:16141] PMID:16926158
  2'-deoxymugineate + NADP(+) = 3''-deamino-3''-oxonicotianamine + NADPH + H(+) [RHEA:16137] PMID:16926158
  Function: Catalyzes the reduction of a 3''-keto intermediate during the biosynthesis of 2'-deoxymugineic acid (DMA) from L-Met. Involved in the formation of phytosiderophores (MAs) belonging to the mugineic acid family and required to acquire iron.
  Evidence for the pathway: experimental (PMID:16926158)
